methylerythritol phosphate pathway II (MetaCyc pathway; reactions matched in BKMS-react)

- isopentenyl-diphosphate DELTA-isomerase (EC 5.3.3.2) [Homo sapiens IDI1, IDI2; Mus musculus Idi1, Idi2; Saccharomyces cerevisiae S288C IDI1; Escherichia coli K-12 idi; Arabidopsis thaliana IPP1, IPP2; Bacillus subtilis subsp. subtilis str. 168 fni]: Isopentenyl diphosphate = dimethylallyl diphosphate
   note: natural substrates
   ids: KEGG R01123; MetaCyc IPPISOM-RXN; SABIO-RK 1382; BRENDA BR247
- 4-hydroxy-3-methylbut-2-en-1-yl diphosphate reductase (EC 1.17.7.4) [Escherichia coli K-12 ispH; Arabidopsis thaliana ISPH; Bacillus subtilis subsp. subtilis str. 168 ispH]: isopentenyl diphosphate + 2 oxidized ferredoxin [iron-sulfur] cluster + H2O = (E)-4-hydroxy-3-methylbut-2-en-1-yl diphosphate + 2 reduced ferredoxin [iron-sulfur] cluster + 2 H+
   note: natural substrates, generic, protein
   ids: KEGG R05884; MetaCyc ISPH2-RXN; BRENDA BR47611
- 1-deoxy-D-xylulose-5-phosphate reductoisomerase (EC 1.1.1.267) [Escherichia coli K-12 dxr; Arabidopsis thaliana DXR; Bacillus subtilis subsp. subtilis str. 168 dxr]: 2-C-Methyl-D-erythritol 4-phosphate + NADP+ <=> 1-Deoxy-D-xylulose 5-phosphate + NADPH + H+
   note: natural substrates
   ids: KEGG R05688; MetaCyc DXPREDISOM-RXN; SABIO-RK 5284; BRENDA BR29286
- 2-C-methyl-D-erythritol 4-phosphate cytidylyltransferase (EC 2.7.7.60) [Escherichia coli K-12 ispD; Arabidopsis thaliana ISPD; Bacillus subtilis subsp. subtilis str. 168 ispD]: CTP + 2-C-methyl-D-erythritol 4-phosphate = diphosphate + 4-(cytidine 5'-diphospho)-2-C-methyl-D-erythritol
   note: natural substrates
   ids: KEGG R05633; MetaCyc 2.7.7.60-RXN; SABIO-RK 5231; BRENDA BR36947
- 1-deoxy-D-xylulose-5-phosphate synthase (EC 2.2.1.7) [Escherichia coli K-12 dxs; Arabidopsis thaliana DXS; Bacillus subtilis subsp. subtilis str. 168 dxs]: pyruvate + D-glyceraldehyde 3-phosphate = 1-deoxy-D-xylulose 5-phosphate + CO2
   note: natural substrates
   ids: KEGG R05636; MetaCyc DXS-RXN; SABIO-RK 5234; BRENDA BR37092,BS260856
- 4-hydroxy-3-methylbut-2-en-1-yl diphosphate reductase (EC 1.17.7.4) [Escherichia coli K-12 ispH; Arabidopsis thaliana ISPH; Bacillus subtilis subsp. subtilis str. 168 ispH]: dimethylallyl diphosphate + 2 oxidized ferredoxin [iron-sulfur] cluster + H2O = (E)-4-hydroxy-3-methylbut-2-en-1-yl diphosphate + 2 reduced ferredoxin [iron-sulfur] cluster + 2 H+
   note: natural substrates, generic, protein
   ids: KEGG R08210; MetaCyc RXN0-884; BRENDA BR49868
- (E)-4-hydroxy-3-methylbut-2-enyl-diphosphate synthase (ferredoxin) (EC 1.17.7.1) [Arabidopsis thaliana ISPG]: (E)-4-hydroxy-3-methylbut-2-en-1-yl diphosphate + H2O + oxidized ferredoxin = 2-C-methyl-D-erythritol 2,4-cyclodiphosphate + reduced ferredoxin + 2 H+
   note: natural substrates, generic, protein
   ids: KEGG R08689; MetaCyc RXN0-882; BRENDA BR47612
- 4-(cytidine 5'-diphospho)-2-C-methyl-D-erythritol kinase (EC 2.7.1.148) [Escherichia coli K-12 ispE; Arabidopsis thaliana ISPE; Bacillus subtilis subsp. subtilis str. 168 ispE]: ATP + 4-(cytidine 5'-diphospho)-2-C-methyl-D-erythritol = ADP + 2-phospho-4-(cytidine 5'-diphospho)-2-C-methyl-D-erythritol
   note: natural substrates
   ids: KEGG R05634; MetaCyc 2.7.1.148-RXN; BRENDA BR33803
- 2-C-methyl-D-erythritol 2,4-cyclodiphosphate synthase (EC 4.6.1.12) [Escherichia coli K-12 ispF; Arabidopsis thaliana ISPF; Bacillus subtilis subsp. subtilis str. 168 ispF]: 2-phospho-4-(cytidine 5'-diphospho)-2-C-methyl-D-erythritol = 2-C-methyl-D-erythritol 2,4-cyclodiphosphate + CMP
   note: natural substrates
   ids: KEGG R05637; MetaCyc RXN0-302; SABIO-RK 5235; BRENDA BR26153
Gene names in square brackets are Swiss-Prot proteins with that EC number.